MNXR157511: Galactose dehydrogenase

Reaction: L-Galactono-1,4-lactone + NADH = L-galactose + NAD(+)
Not balanced or not checked.

The same reaction in each source database:
- BiGG GALDH_c (Galactose dehydrogenase): H+ + Nicotinamide adenine dinucleotide - reduced + L-Galactono-1,4-lactone = Nicotinamide adenine dinucleotide + L-Galactose
